One subsystem of OptFlux repository model Arabidopsis_core_model, a genome-scale metabolic model of Arabidopsis thaliana: 13 reactions and 7 genes.

1. Glu kinase, EC 2.7.2.11
   ATP + Glutamate => ADP + Glutamate 5-phosphate  (cytosol)
   Genes: P5CS1 or P5CS2

2. GluSeA dehydrogenase, EC 1.2.1.41
   NADPH + Glutamate 5-phosphate => Orthophosphate + NADP+ + Glutamate 5-semialdehyde  (cytosol)
   Genes: P5CS2 or P5CS1

3. spontaneous
   Glutamate 5-semialdehyde => H+, proton + H2O, water + 1-Pyrroline-5-carboxylate  (cytosol)

4. P5C reductase, EC 1.5.1.2
   H+, proton + NADH + 1-Pyrroline-5-carboxylate => NAD+ + Proline  (cytosol)
   Genes: P5CR

5. Glu kinase, EC 2.7.2.11
   ATP + Glutamate => ADP + Glutamate 5-phosphate  (chloroplast)
   Genes: P5CS1 or P5CS2

6. GluSeA dehydrogenase, EC 1.2.1.41
   H+, proton + NADPH + Glutamate 5-phosphate => NADP+ + Orthophosphate + Glutamate 5-semialdehyde  (chloroplast)
   Genes: P5CS2 or P5CS1

7. spontaneous
   Glutamate 5-semialdehyde => H2O, water + H+, proton + 1-Pyrroline-5-carboxylate  (chloroplast)

8. Arginase_m, EC 3.5.3.1
   H+, proton + H2O, water + Arginine => Ornithine + Urea  (mitochondrion)
   Genes: ARGAH1 or ARGAH2

9. Orn aminotransferase, EC 2.6.1.13
   alpha-Ketoglutarate, 2-Oxoglutarate + Ornithine <=> Glutamate + Glutamate 5-semialdehyde  (mitochondrion)
   Genes: DELTA-OAT

10. spontaneous
   Glutamate 5-semialdehyde => H+, proton + H2O, water + 1-Pyrroline-5-carboxylate  (mitochondrion)

11. Urease_m, EC 3.5.1.5
   H+, proton + H2O, water + Urea => CO2, carbon dioxide + 2 Ammonia  (mitochondrion)
   Genes: URE

12. GluSeA dehydrogenase, EC 1.2.1.41
   H+, proton + NADPH + Glutamate 5-phosphate => Orthophosphate + NADP+ + Glutamate 5-semialdehyde  (mitochondrion)
   Genes: P5CS2 or P5CS1

13. Glu kinase, EC 2.7.2.11
   ATP + Glutamate => ADP + Glutamate 5-phosphate  (mitochondrion)
   Genes: P5CS1 or P5CS2

Genes: ARGAH1, ARGAH2, URE, DELTA-OAT, P5CS1, P5CS2, P5CR

Subsystem: proline synthesis